Reaction: (R)-mandelate = (S)-mandelate
Mass and charge balanced.
Compounds:
- (R)-mandelate (MNXM1698; chebi:32382), C8H7O3, charge -1, SMILES O=C([O-])[C@H](O)C1=CC=CC=C1
- (S)-mandelate (MNXM726677; chebi:17756), C8H7O3, charge -1, SMILES O=C([O-])[C@@H](O)C1=CC=CC=C1

The same reaction in each source database:
- KEGG: (S)-Mandelate <=> (R)-Mandelate
- MetaCyc: (S)-mandelate <= (R)-mandelate
- Rhea: (S)-mandelate = (R)-mandelate
- ModelSEED: (S)-Mandelate = (R)-Mandelate

Names: mandelate racemase; R03791
EC numbers: 5.1.2.2 (mandelate racemase)
Source identifiers: KEGG R03791, MetaCyc MANDELATE-RACEMASE-RXN, Rhea 13945, ModelSEED rxn02688
MetaNetX MNXR108427
